Curated chemical-gene interactions, Comparative Toxicogenomics Database
Organism: Rattus norvegicus

The compound results in decreased expression of mRNA:
- Avp, Dnm1, Esr1, Grid2, Grin2d, Kiss1, Nr3c1, Oxt, Ppp1r1b, Th (PMID 34383603)

The compound affects the expression of mRNA:
- Crh, Pomc (PMID 34383603)

The compound results in increased expression of mRNA:
- Cartpt (PMID 34383603)

Effects on cell and tissue processes:
- [the compound affects ovarian follicle development] which results in decreased antral ovarian follicle growth, in Ovarian Follicle (PMID 34383603)
- the compound results in decreased development of primary male sexual characteristics, in Genitalia, Male (PMID 29518214)
- [the compound affects estrous cycle] which results in decreased diestrus, in Ovary (PMID 34383603)
- the compound results in decreased epididymis development, in Epididymis (PMID 29518214)
- the compound affects estrous cycle, in Ovary (PMID 34383603)
- [the compound affects estrous cycle] which results in decreased proestrus, in Ovary (PMID 34383603)
- [the compound affects estrous cycle] which results in increased estrus, in Ovary (PMID 34383603)
- [perfluorohexanesulfonic acid co-treated with the compound] results in increased fat pad development, in Intra-Abdominal Fat (PMID 33387635)
- [the compound affects ovarian follicle development] which results in increased female germ-line cyst formation, in Ovarian Follicle (PMID 34383603)
- [the compound affects ovarian follicle development] which results in increased germ cell development, in Ovarian Follicle (PMID 34383603)
- the compound affects H3K27me3 modified histone binding, in Chromatin (PMID 34383603)
- [the compound affects H3K27me3 modified histone binding] which affects the expression of CRH mRNA, in Chromatin (PMID 34383603)
- [the compound affects H3K27me3 modified histone binding] which results in decreased expression of KISS1 mRNA, in Chromatin (PMID 34383603)
- [the compound affects H3K27me3 modified histone binding] which results in decreased expression of NR3C1 mRNA, in Chromatin (PMID 34383603)
- [the compound affects H3K27me3 modified histone binding] which results in decreased expression of TH mRNA, in Chromatin (PMID 34383603)
- the compound affects histone H3-K27 trimethylation, in Chromatin (PMID 34383603)
- the compound affects histone H3-K4 trimethylation, in Chromatin (PMID 34383603)
- the compound affects histone H3-K9 acetylation, in Chromatin (PMID 34383603)
- the compound affects lysine-acetylated histone binding, in Chromatin (PMID 34383603)
- [the compound affects lysine-acetylated histone binding] which results in decreased expression of ESR1 mRNA, in Chromatin (PMID 34383603)
- [the compound affects lysine-acetylated histone binding] which results in decreased expression of NR3C1 mRNA, in Chromatin (PMID 34383603)
- the compound affects maternal behavior (PMID 34383603)
- the compound affects methylated histone binding, in Chromatin (PMID 34383603)
- [the compound affects methylated histone binding] which affects the expression of POMC mRNA, in Chromatin (PMID 34383603)
- [the compound affects methylated histone binding] which results in decreased expression of NR3C1 mRNA, in Chromatin (PMID 34383603)
- [the compound affects methylated histone binding] which results in decreased expression of OXT mRNA, in Chromatin (PMID 34383603)
- [the compound affects methylated histone binding] which results in decreased expression of TH mRNA, in Chromatin (PMID 34383603)
- the compound affects nipple development, in Nipples (PMID 29518214)
- [the compound affects ovarian follicle development] which results in increased ovarian follicle atresia, in Ovarian Follicle (PMID 34383603)
- the compound affects ovarian follicle development, in Ovarian Follicle (PMID 34383603)
- [perfluorohexanesulfonic acid co-treated with the compound] results in increased positive regulation of adipose tissue development, in Intra-Abdominal Fat (PMID 33387635)
- the compound results in decreased seminal vesicle morphogenesis, in Seminal Vesicles (PMID 29518214)
- [perfluorohexanesulfonic acid co-treated with the compound] results in decreased thyroid hormone generation, in Serum (PMID 29518214)

Compound: Endocrine Disruptors (MeSH D052244)
